Niflumic acid
Type: chemical
Organism: Homo sapiens
Identifier: CHEBI:34888

Targets:
1. Niflumic acid (chemical) down-regulates the activity of UGT1A1 by chemical inhibition. PMID 21030469